Organism: Homo sapiens
Source: CollecTRI2
Regulator class: transcription cofactor
Content: signed links from curated resources and from text mining of abstracts (ExTRI2); counts in brackets are statements of an increase or a decrease

Activated targets (9):
- BCL2 (BCL2 apoptosis regulator): ExTRI2, GOA (2 up, 0 down); PMID 15006356, 21319215
- CCL3 (C-C motif chemokine ligand 3): ExTRI2; PMID 26763127
- EGFR (epidermal growth factor receptor): ExTRI2; PMID 16452182
- ERBB2 (erb-b2 receptor tyrosine kinase 2): ExTRI2 (3 up, 0 down); PMID 26086099, 16452182
- ESRRB (estrogen related receptor beta): ExTRI2; PMID 14651967
- FOXG1 (forkhead box G1): ExTRI2; PMID 32395201
- IL10 (interleukin 10): ExTRI2; PMID 26763127
- IL1RN (interleukin 1 receptor antagonist): ExTRI2; PMID 26763127
- VIM (vimentin): ExTRI2; PMID 25446087

Repressed targets (15):
- AR (androgen receptor): ExTRI2; PMID 18945670
- ASCL1 (achaete-scute family bHLH transcription factor 1): ExTRI2; PMID 19250647
- CCND1 (cyclin D1): ExTRI2; PMID 18519670
- CDH1 (cadherin 1): ExTRI2 (0 up, 15 down); PMID 25446087, 27655370, 29069783, 29170133
- CHAC1 (ChaC glutathione specific gamma-glutamylcyclotransferase 1): ExTRI2; PMID 29316219
- CSF1R (colony stimulating factor 1 receptor): ExTRI2; PMID 18519670
- GCG (glucagon): ExTRI2; PMID 32065829
- HES1 (hes family bHLH transcription factor 1): ExTRI2 (1 up, 2 down); PMID 28744818, 17027040, 26831087
- HESX1 (HESX homeobox 1): ExTRI2; PMID 20181723
- MYC (MYC proto-oncogene, bHLH transcription factor): ExTRI2; PMID 16510874
- PROP1 (PROP paired-like homeobox 1): ExTRI2 (0 up, 2 down); PMID 20181723
- RUNX1 (RUNX family transcription factor 1): ExTRI2; PMID 9837750
- TNF (tumor necrosis factor): ExTRI2; PMID 26763127
- TP53 (tumor protein p53): ExTRI2; PMID 16452182
- TRBV20OR9-2 (T cell receptor beta variable 20/OR9-2 (non-functional)): ExTRI2 (0 up, 2 down); PMID 9751710

Targets with no sign in the literature, given a negative sign by the database's default rules (1):
- NOD2 (nucleotide binding oligomerization domain containing 2): ExTRI2; PMID 32114961

Regulator: TLE1 (TLE family member 1, transcriptional corepressor)
